Trioxsalen
Homo sapiens, Comparative Toxicogenomics Database, MeSH D014307

Effects on cell and tissue processes:
- sodium arsenite promotes the reaction [Trioxsalen results in increased negative regulation of cell population proliferation], in HEK293 Cells (PMID 28535027)
- Trioxsalen results in increased negative regulation of cell population proliferation, in HeLa Cells (PMID 28535027)
- sodium arsenite inhibits the reaction [Trioxsalen results in increased positive regulation of response to DNA damage stimulus], in HeLa Cells (PMID 28535027)
- sodium arsenite inhibits the reaction [[Trioxsalen results in increased positive regulation of response to DNA damage stimulus] which affects the localization of FANCD2 protein], in HeLa Cells (PMID 28535027)
- Trioxsalen results in increased positive regulation of response to DNA damage stimulus, in HeLa Cells (PMID 28535027)
- [Trioxsalen results in increased positive regulation of response to DNA damage stimulus] which affects the localization of FANCD2 protein, in HeLa Cells (PMID 28535027)
- [Trioxsalen results in increased positive regulation of response to DNA damage stimulus] which results in increased expression of H2AX protein modified form, in HeLa Cells (PMID 28535027)
